Other reactions (pathway) (part 2 of 11)

ModelSEED model template for archaea, version 6. Each reaction is followed by the functional roles that bring it into a model.

NADP + Ethyl (S)-3-hydroxyhexanoate <=> NADPH + H+ + Ethyl butyrylacetate (rxn02873; conditional)
UDP-glucose + Hydroxyanthraquinone <=> UDP + Glucosyloxyanthraquinone (rxn02874; conditional)
H2O + N-Acetylmuramoyl-Ala <=> L-Alanine + N-Acetyl-D-muramoate (rxn02875; conditional)
H2O + Bz-Arg-p-nitroanilide <=> H+ + p-Nitroaniline + N-Benzoyl-D-arginine (rxn02876; conditional)
H2O + Phorbol-12,13-dibutyrate <=> H+ + Butyrate + Phorbol 13-butanoate (rxn02879; conditional)
UDP-glucose + 13-Hydroxydocosanoate <=> UDP + 13-beta-D-Glucosyloxydocosanoate (rxn02880; conditional)
H+ + 5-Carboxy-2-oxohept-3-enedioate => CO2 + 2-Oxohept-3-enedioate (rxn02884; conditional)
H+ + 3-Hydroxy-L-glutamate => CO2 + GABOB (rxn02886; conditional)
2 H2O + 4-Chlorobenzyl cyanide <=> NH3 + 4-Chlorophenylacetate (rxn02891; conditional)
H2O + 4-Methylumbelliferyl acetate <=> Acetate + H+ + Hymecromone (rxn02892; conditional)
Tetrahydroxypteridine <=> H+ + Xanthine-8-carboxylate (rxn02902; conditional)
Geranylgeranyl diphosphate + sn-Glyceryl phosphate => PPi + H+ + sn-3-O-(Geranylgeranyl)glycerol 1-phosphate (rxn02903; gapfilling)
(S)-4-Hydroxymandelate <=> (R)-4-Hydroxymandelate (rxn02904; conditional)
NADP + 21-Hydroxypregnenolone <=> NADPH + H+ + DOC (rxn02906; gapfilling)
16alpha-Hydroxyprogesterone <=> H2O + 16-Dehydroprogesterone (rxn02908; conditional)
H2O + 2-Carboxy-D-arabinitol 1-phosphate => Phosphate + H+ + 2-Carboxy-D-arabinitol (rxn02909; conditional)
S-Adenosyl-L-methionine + Isobutyraldehyde oxime <=> S-Adenosyl-homocysteine + H+ + 2-Methylpropanal O-methyloxime (rxn02910; conditional)
NAD + (S)-3-(Imidazol-5-yl)lactate <=> NADH + H+ + Imidazole pyruvate (rxn02923; conditional)
NADP + (S)-3-(Imidazol-5-yl)lactate <=> NADPH + H+ + Imidazole pyruvate (rxn02924; conditional)
H2O + Dioctyl phthalate <=> H+ + 2-Ethyl-1-hexanol + 2-Ethylhexyl phthalate (rxn02932; conditional)
3-Phospho-D-erythronate <=> H2O + Phosphoenol-4-deoxy-3-tetrulosonate (rxn02936; conditional)
H+ + Lipoamide + 3MOP => CO2 + S-(2-Methylbutanoyl)-dihydrolipoamide (rxn02950; gapfilling)
2 NADH + 2 H+ + 4-Nitroquinoline 1-oxide <=> H2O + 2 NAD + 4-Hydroxyaminoquinoline N-oxide (rxn02951; conditional)
2 NADPH + 2 H+ + 4-Nitroquinoline 1-oxide <=> H2O + 2 NADP + 4-Hydroxyaminoquinoline N-oxide (rxn02952; conditional)
NAD + Propane-1,2-diol 1-phosphate <=> NADH + H+ + Acetol phosphate (rxn02958; conditional)
CO2 + Ciliatine <=> 2 H+ + Phosphonoalanine (rxn02960; gapfilling)
NADP + 7alpha-Hydroxycholesterol <=> NADPH + H+ + 7alpha-Hydroxycholest-4-en-3-one (rxn02973; conditional)
H2O + Methyl-2-alpha-L-fucopyranosyl-beta-D-galactoside <=> L-Fucose + Methyl beta-D-galactoside (rxn02977; conditional)
N-Hydroxy-4-acetylaminobiphenyl <=> N-Acetoxy-4-aminobiphenyl (rxn02978; conditional)
NADP + Phosphate + L-Glutamate1-semialdehyde <=> NADPH + L-Glutamyl 1-phosphate (rxn02990; gapfilling)
H2O + NADP + Methyl yellow <=> NADPH + H+ + 4-(Dimethylamino)phenylazoxybenzene (rxn02995; conditional)
NAD + trans-4-Hydroxycyclohexanecarboxylate <=> NADH + H+ + 4-Oxocyclohexanecarboxylate (rxn02999; conditional)
H2O + S-Methyl-3-phospho-1-thio-D-glycerate => Phosphate + H+ + S-Methyl-1-thio-D-glycerate (rxn03002; conditional)
NAD + Androstan-3alpha,17beta-diol <=> NADH + H+ + Androstanolone (rxn03008; conditional)
NAD + Thiomorpholine 3-carboxylate <=> NADH + H+ + 3,4-Dehydrothiomorpholine-3-carboxylate (rxn03014; conditional)
NADP + Thiomorpholine 3-carboxylate <=> NADPH + H+ + 3,4-Dehydrothiomorpholine-3-carboxylate (rxn03015; conditional)
NADP + 5alpha-Androstan-3beta,17beta-diol <=> NADPH + H+ + Androstanolone (rxn03017; conditional)
3,5-Dichloro-2,5-dihydro-2-oxofuran-5-acetate <=> H+ + 2,4-Dichloro-cis,cis-muconate (rxn03018; conditional)
PPi + 2,4-Dioxotetrahydropyrimidine D-ribonucleotide <=> PRPP + 2,4-Dioxotetrahydropyrimidine (rxn03019; conditional)
H2O + L-Mimosine <=> L-Serine + 3-Hydroxy-4H-pyrid-4-one (rxn03022; conditional)
UDP-glucose + Sarsasapogenin <=> UDP + (25S)-5beta-Spirostan-3beta-ol 3-O-beta-D-glucoside (rxn03029; conditional)
p-Nitrophenyl-3-ketovalidamine <=> H+ + p-Nitroaniline + 5D-(5/6)-5-C-(Hydroxymethyl)-2,6-dihydroxy-2-cyclohexen-1-one (rxn03032; conditional)
NADP + Benzyl (2R,3S)-2-methyl-3-hydroxybutanoate <=> NADPH + H+ + Benzyl 2-methyl-3-oxobutanoate (rxn03033; conditional)
H2O + Glycoprotein N-acetyl-D-glucosaminyl-phospho-D-mannose <=> N-Acetyl-D-glucosamine + Glycoprotein phospho-D-mannose (rxn03036; conditional)
NADP + Diethyl (2R,3R)-2-methyl-3-hydroxysuccinate <=> NADPH + H+ + Diethyl oxalpropionate (rxn03045; conditional)
ATP + Guanidinoethyl methyl phosphate => ADP + H+ + N'-Phosphoguanidinoethyl methyl phosphate (rxn03046; conditional)
S-Adenosyl-L-methionine + 3,3',4',5,7,8-Hexahydroxyflavone <=> S-Adenosyl-homocysteine + 3,3',4',5,7-Pentahydroxy-8-methoxyflavone (rxn03049; conditional)
4-Carboxy-4-hydroxy-2-oxoadipate <=> H2O + 4-Carboxy-2-hydroxy-cis,cis-muconate (rxn03050; conditional)
NAD + (+/-)-6-Hydroxy-3-oxo-alpha-ionol <=> NADH + H+ + (+/-)-6-Hydroxy-3-oxo-alpha-ionone (rxn03053; gapfilling)
Parapyruvate <=> H2O + 4-Carboxy-2-oxo-4-pentanoate (rxn03054; gapfilling)
S-Adenosyl-L-methionine + N-Benzoyl-4-hydroxyanthranilate <=> S-Adenosyl-homocysteine + H+ + N-Benzoyl-4-O-methoxyanthranilate (rxn03058; conditional)
S-Adenosyl-L-methionine + Nalpha,Nalpha-Dimethyl-L-histidine <=> S-Adenosyl-homocysteine + H+ + Hercynine (rxn03065; conditional)
UDP-N-acetylglucosamine + Estradiol-17alpha 3-D-glucuronoside <=> UDP + 17alpha-(N-Acetyl-D-glucosaminyl)-estradiol 3-D-glucuronoside (rxn03076; conditional)
H2O + NADP + 4-Carboxy-2-hydroxymuconate semialdehyde <=> NADPH + 2 H+ + 4-Carboxy-2-hydroxy-cis,cis-muconate (rxn03078; conditional)
S-Adenosyl-L-methionine + 2-(3-Carboxy-3-aminopropyl)-L-histidine <=> S-Adenosyl-homocysteine + H+ + 2-[3-Carboxy-3-(methylammonio)propyl]-L-histidine (rxn03091; conditional)
H2O + Glycodeoxycholate <=> Glycine + Deoxycholate (rxn03094; conditional)
H2O + Taurodeoxycholate <=> Taurine + Deoxycholate (rxn03095; conditional)
H2O + 4-Carboxy-2-hydroxymuconate semialdehyde <=> Formate + H+ + 4-Carboxy-2-oxo-4-pentanoate (rxn03096; gapfilling)
H2O + 5-(4-Acetoxybut-1-ynyl)-2,2'-bithiophene <=> Acetate + H+ + 5-(4-Hydroxybut-1-ynyl)-2,2'-bithiophene (rxn03098; conditional)
H2O + 1-Alkenylglycerophosphocholine <=> H+ + Glycerophosphocholine + Alkenate (rxn03102; gapfilling)
NADH + O2 + H+ + 4,4-Dimethyl-5alpha-cholest-7-en-3beta-ol => H2O + NAD + 4beta-Hydroxymethyl-4alpha-methyl-5alpha-cholest-7-en-3beta-ol (rxn03104; conditional)
S-Adenosyl-L-methionine + 3',4',5,6-Tetrahydroxy-3,7-dimethoxyflavone <=> S-Adenosyl-homocysteine + H+ + 3',4',5-Trihydroxy-3,6,7-trimethoxyflavone (rxn03105; conditional)
H2O + 3-D-Glucuronosyl-N2,6-disulfo-beta-D-glucosamine <=> Glucuronate + N2,6-Disulfo-D-glucosamine (rxn03110; conditional)
H2O + 5-(3,4-Diacetoxybut-1-ynyl)-2,2'-bithiophene <=> Acetate + H+ + 5-(3-Hydroxy-4-acetoxybut-1-ynyl)-2,2'-bithiophene (rxn03119; conditional)
H2O + D-Galactosyl-3-(N-acetyl-beta-D-galactosaminyl)-L-serine <=> L-Serine + D-Galactosyl-3-N-acetyl-beta-D-galactosamine (rxn03121; conditional)
CMP-N-acetylneuraminate + N-Acetyllactosamine <=> CMP + H+ + alpha-N-Acetylneuraminyl-2,6-beta-D-galactosyl-1,4-N-acetyl-beta-D- glucosamine (rxn03124; conditional)
(E)-2-(2-Furyl)-3-(5-nitro-2-furyl)acrylamide <=> (Z)-2-(2-Furyl)-3-(5-nitro-2-furyl)acrylamide (rxn03125; conditional)
NADP + Alprostadil <=> NADPH + H+ + (13E)-11alpha-Hydroxy-9,15-dioxoprost-13-enoate (rxn03131; conditional)
PGA1 <=> Prostaglandin C1 (rxn03138; conditional)
UDP-glucose + Nuatigenin <=> UDP + (20S,22S,25S)-22,25-Epoxyfurost-5-ene-3beta,26-diol 3-O-beta-D-glucoside (rxn03143; conditional)
UDP-glucose + DIMBOA <=> UDP + DIMBOA glucoside (rxn03144; conditional)
O2 + 5-Amino-4-chloro-2-(2,3-dihydroxyphenyl)-3(2H)-pyridazinone => 2 H+ + 5-Amino-4-chloro-2-(2-hydroxymuconoyl)-3(2H)-pyridazinone (rxn03157; conditional)
H2O + Methyl (2E,6E)-(10R,11S)-10,11-epoxy-3,7,11-trimethyltrideca-2,6-dienoate <=> H+ + Methanol + (2E,6E)-10,11-Epoxy-3,7,11-trimethyltridecadienoic acid (rxn03160; conditional)
H2O + Hepoxilin A3 <=> Trioxilin A3 (rxn03161; conditional)
UDP-N-acetylglucosamine + 1,3-alpha-D-Mannosyl-1,2-alpha-D-mannosyl-1,2-alpha-D-mannosyl-D- mannose <=> UDP + 1,3-alpha-D-Mannosyl-(1,2-N-acetyl-alpha-D-glucosaminyl)-1,2-alpha- D-mannosyl-1,2-alpha-D-mannosyl-D-mannose (rxn03166; conditional)
NADP + (+/-)-Dihydrobunolol <=> NADPH + H+ + (+/-)-Bunolol (rxn03169; conditional)
UDP-N-acetylglucosamine + beta-D-Galactosyl-1,3-(N-acetyl-D-glucosaminyl-1,6)-N-acetyl-D- galactosaminyl-R <=> UDP + N-Acetyl-beta-D-glucosaminyl-1,3-beta-D-galactosyl-1,3-(N-acetyl- beta-D-glucosaminyl-1,6)-N-acetyl-D-galactosaminyl-R (rxn03171; gapfilling)
UDP-N-acetylglucosamine + alpha-D-Mannosyl-1,6-(N-acetyl-beta-D-glucosaminyl-1,2-alpha-D- mannosyl-1,3)-beta-D-mannosyl-R <=> UDP + N-Acetyl-beta-D-glucosaminyl-1,2-alpha-D-mannosyl-1,6-(N-acetyl- beta-D-glucosaminyl-1,2-alpha-D-mannosyl-1,3)-beta-D-mannosyl-R (rxn03178; conditional)
UDP-N-acetylglucosamine + 3-(2-[N-Acetyl-beta-D-glucosaminyl]-alpha-D-mannosyl)-beta-D- mannosyl-R <=> UDP + 3-(2,4-Bis[N-acetyl-beta-D-glucosaminyl]-alpha-D-mannosyl)-beta-D- mannosyl-R (rxn03186; conditional)
4alpha-Methylcholesta-8-en-3beta-ol <=> Methostenol (rxn03192; conditional)
NADPH + H+ + 4-Androsten-16alpha-ol-3,17-dione <=> NADP + 16alpha-Hydroxydehydroepiandrosterone (rxn03199; gapfilling)
S-Adenosyl-L-methionine + (R,S)-Tetrahydrobenzylisoquinoline <=> S-Adenosyl-homocysteine + H+ + N-Methyl-(R,S)-tetrahydrobenzylisoquinoline (rxn03226; conditional)
S-Adenosyl-L-methionine + Norlaudanosoline <=> S-Adenosyl-homocysteine + H+ + 6-O-Methylnorlaudanosoline (rxn03228; conditional)
S-Adenosyl-L-methionine + (S)-Tetrahydroprotoberberine <=> S-Adenosyl-homocysteine + cis-N-Methyl-(S)-7,8,13,14-tetrahydroprotoberberine (rxn03229; conditional)
1-Alkyl-2-arachidonyl-sn-glycero-3-phosphocholine + 1-Radyl-2-lyso-sn-glycero-3-phosphoethanolamine <=> 1-Alkyl-sn-glycero-3-phosphocholine + 1-Alkyl-2-arachidonyl-sn-glycero-3-phosphoethanolamine (rxn03230; conditional)
Phaseollidin hydrate <=> H2O + Phaseollidin (rxn03233; conditional)
NAD + 4-Androsten-11beta-ol-3,17-dione <=> NADH + H+ + Adrenosterone (rxn03255; gapfilling)
H2O + ATP + Selenomethionine => Phosphate + PPi + H+ + Se-Adenosylselenomethionine (rxn03264; conditional)
  requires: S-adenosylmethionine synthetase (EC 2.5.1.6)
NADP + GDP-L-rhamnose <=> NADPH + H+ + GDP-4-oxo-L-rhamnose (rxn03269; gapfilling)
  requires: dTDP-4-dehydrorhamnose reductase (EC 1.1.1.133)
4-Carboxy-4-hydroxy-2-oxoadipate <=> H2O + 4-Carboxy-2-oxo-3-hexenedioate (rxn03272; conditional)
NADPH + O2 + H+ + 5-Cholestene => H2O + NADP + 5,6beta-Epoxy-5beta-cholestane (rxn03277; conditional)
NAD + 5beta-Cholestane-3alpha,7alpha,26-triol <=> NADH + H+ + 3alpha,7alpha-Dihydroxy-5beta-cholestan-26-al (rxn03282; conditional)
Glycine + Chenodeoxyglycocholoyl-CoA => CoA + 2 H+ + Chenodeoxyglycocholate (rxn03298; gapfilling)
NAD + Tetrahydrocorticosterone <=> NADH + H+ + 5beta-Pregnane-3alpha,21-diol-11,20-dione (rxn03309; gapfilling)
NADPH + H+ + Cortodoxone <=> NADP + 17alpha,21-Dihydroxypregnenolone (rxn03319; gapfilling)
H2O + Phenylacetyl-CoA + Isopenicillin N => CoA + H+ + L-2-Aminoadipate + Penicillin G (rxn03325; conditional)
H2O + 2-Hydroxyhepta-2,4-dienedioate <=> 4-Hydroxy-2-ketopimelate (rxn03347; conditional)
4-(2-Amino-5-hydroxyphenyl)-2,4-dioxobutanoate <=> H2O + 6-Hydroxykynurenate (rxn03363; gapfilling)
CO2 + 5-(2'-Formylethyl)-4,6-dihydroxypicolinate <=> H+ + 5-(3'-Carboxy-3'-oxopropyl)-4,6-dihydroxypicolinate (rxn03367; gapfilling)
ATP + Adenylylselenate <=> ADP + H+ + 3'-Phosphoadenylylselenate (rxn03372; conditional)
NADPH + O2 + H+ + 2-Hexaprenylphenol => H2O + NADP + 2-Hexaprenyl-6-hydroxyphenol (rxn03388; conditional)
S-Adenosyl-L-methionine + Luteolin <=> S-Adenosyl-homocysteine + H+ + 3-Methoxyapigenin (rxn03410; conditional)
Retinene 2 <=> 11-cis-Dehydroretinal (rxn03416; gapfilling)
H+ + 4-Hydroxy-L-threonine => CO2 + 3-Aminopropane-1,2-diol (rxn03447; conditional)
H2O + CPD-19631 <=> Galactose + GA2 (rxn03462; conditional)
NAD + Galactitol 1-phosphate <=> NADH + L-Tagatose 6-phosphate (rxn03489; conditional)
O2 + 6-Chlorohydroxyquinol => 2 H+ + 2-Chloromaleylacetate (rxn03493; gapfilling)
NADH + O2 + H+ + Quinolin-4-ol => H2O + NAD + Quinoline-3,4-diol (rxn03494; conditional)
O2 + 2-Methylquinoline-3,4-diol => CO + N-Acetylanthranilate (rxn03495; conditional)
NADH + O2 + H+ + 2-Quinolone => NAD + 2,5,6-Trihydroxy-5,6-dihydroquinoline (rxn03497; conditional)
NADH + O2 + H+ + 2-Quinolone => H2O + NAD + Quinolin-2,8-diol (rxn03498; conditional)
S-Adenosyl-L-methionine + Norcoclaurine <=> S-Adenosyl-homocysteine + H+ + Coclaurine (rxn03500; conditional)
H+ + Carboxyphosphonoenolpyruvate => CO2 + (Hydroxyphosphinyl)pyruvate (rxn03501; conditional)
H2O + Lacto-N-tetraose <=> Lacto-N-biose + beta-D-Gal-(1->4)-D-Glc (rxn03502; conditional)
H2O + Phthalylamide <=> H+ + Phthalate + Substituted amine (rxn03503; conditional)
H2O + Methylenediurea <=> NH3 + N-(Carboxyaminomethyl)urea (rxn03506; conditional)
2 H+ + N-(Carboxyaminomethyl)urea => CO2 + N-(Aminomethyl)urea (rxn03507; conditional)
H+ + 2-Aryl-2-methylmalonate => CO2 + 2-Arylpropionate (rxn03509; conditional)
  requires: arylmalonate decarboxylase (EC 4.1.1.76)
16-alpha-Hydroxypregnenolone <=> H2O + 16,17-Didehydropregnenolone (rxn03510; conditional)
O2 + 2-Hydroxypropylphosphonate => H2O2 + Fosfomycin (rxn03518; gapfilling)
HCN + Thioglycol <=> H+ + Ethanol + Thiocyanate (rxn03524; gapfilling)
NADPH + O2 + H+ + Resorcin => H2O + NADP + Pyrogallol (rxn03564; gapfilling)
H2O + DNTP <=> H+ + H2S + Paraoxon (rxn03572; gapfilling)
H2O + 2-Hydroxy-5-methyl-cis,cis-muconic semialdehyde <=> Formate + H+ + 2-Oxohex-trans-4-enoate (rxn03608; conditional)
NAD + cis-1,2-Dihydroxy-1,2-dihydrodibenzothiophene <=> NADH + H+ + 1,2-Dihydroxydibenzothiophene (rxn03621; conditional)
NAD + 5,6-Dihydroxy-3-methyl-2-oxo-1,2,5,6-tetrahydroquinoline <=> NADH + H+ + 5,6-Dihydroxy-3-methyl-2-oxo-1,2-dihydroquinoline (rxn03623; conditional)
NAD + (1S,3R,4S)-3,4-Dihydroxycyclohexane-1-carboxylate <=> NADH + H+ + (1S,4S)-4-Hydroxy-3-oxocyclohexane-1-carboxylate (rxn03626; conditional)
O2 + 8'-apo-beta-Carotenol => 14'-apo-beta-Carotenal + 2-Methyl-6-oxohepta-2,4-dienal (rxn03629; gapfilling)
H2O + O2 + N-Methylputrescine => NH3 + H2O2 + 4-Methylaminobutanal (rxn03639; conditional)
Methylmalonyl-CoA => CO2 + Propionyl-CoA (rxn03674; conditional)
O2 + 2 2,4,5-Trichlorophenoxyacetic acid => 2 Glyoxalate + 2 2,4,5-Trichlorophenol (rxn03718; gapfilling)
O2 + 2 Ethylenzene => 2 1-Phenylethanol (rxn03725; gapfilling)
H2O + 12-Dehydrotetracycline <=> H+ + Oxytetracycline (rxn03759; gapfilling)
H2O + NADP + 4-Hydroxy-6-methylpretetramide <=> NADPH + 2 H+ + 4-Dedimethylamino-4-oxo-anhydrotetracycline (rxn03760; gapfilling)
dTDP-4-oxo-2,6-dideoxy-alpha-D-glucose <=> dTDP-4-oxo-2,6-dideoxy-L-glucose (rxn03816; conditional)
CO2 + Styrene <=> 3-Isochromanone (rxn03828; gapfilling)
NH3 + Chorismate <=> H2O + ADC (rxn03840; gapfilling)
H2O + 6-Oxo-2-hydroxycyclohexane-1-carboxyl-CoA <=> H+ + 3-Hydroxypimelyl-CoA (rxn03872; conditional)
H2O + 6-Hydroxycyclohex-1-enecarbonyl-CoA <=> 2,6-Dihydroxycyclohexane-1-carboxyl-CoA (rxn03881; conditional)
Isopentenyldiphosphate + Farnesylfarnesylgeraniol => PPi + H+ + all-trans-Heptaprenyl diphosphate + (-)-beta-Phellandrene (rxn03890; gapfilling)
H2O + DKDI => H+ + DKH (rxn03931; conditional)
  requires: Epi-inositol hydrolase (EC 3.7.1.-)
H2O + 3'-Keto-3'-deoxy-ATP => PPi + H+ + 3'-Keto-3'-deoxy-AMP (rxn03939; gapfilling)
NAD + Sulcatol <=> NADH + H+ + Sulcatone (rxn03948; conditional)
NADP + 1,5-Anhydroglucitol <=> NADPH + H+ + 1,5-Anhydro-D-fructose (rxn03952; conditional)
NAD + 2-(R)-Hydroxypropyl-CoM <=> NADH + H+ + 2-Oxopropyl-CoM (rxn03959; conditional)
NAD + 2-(S)-Hydroxypropyl-CoM <=> NADH + H+ + 2-Oxopropyl-CoM (rxn03960; conditional)
NADP + Lophenol <=> NADPH + H+ + 4alpha-Methyl-5alpha-cholest-7-en-3-one (rxn03961; conditional)
NADP + (S)-3-Sulfolactate <=> NADPH + H+ + 3-Sulfopyruvate (rxn03964; conditional)
O2 + D-Mannitol => H2O2 + D-Mannose (rxn03968; conditional)
NADP + CoA + GSH <=> NADPH + CoA-glutathione (rxn03980; conditional)
NAD + 2 Mycothiol <=> NADH + H+ + Mycothione (rxn03981; conditional)
NADP + 2 Mycothiol <=> NADPH + H+ + Mycothione (rxn03982; conditional)
O2 + 3-Hydroxy-1H-quinolin-4-one => CO + Formylanthranilate (rxn03985; gapfilling)
O2 + 3-Hydroxy-2-methyl-1H-quinolin-4-one => CO + N-Acetylanthranilate (rxn03986; gapfilling)
NADPH + O2 + H+ + 4,4-Dimethyl-5alpha-cholest-7-en-3beta-ol => H2O + NADP + 4beta-Hydroxymethyl-4alpha-methyl-5alpha-cholest-7-en-3beta-ol (rxn04001; conditional)
H2O + NAD + Phosphonate => NADH + Phosphate + 2 H+ (rxn04004; conditional)
S-Adenosyl-L-methionine + 2,4,6-Trichlorophenol <=> S-Adenosyl-homocysteine + 2,4.6-Trichloroanisole (rxn04008; conditional)
S-Adenosyl-L-methionine + 3'-Demethylstaurosporine <=> S-Adenosyl-homocysteine + H+ + Staurosporine (rxn04010; conditional)
L-threo-3-Hydroxyaspartate <=> NH3 + Oxaloacetate (rxn04011; conditional)
  requires: L-threo-3-hydroxyaspartate ammonia-lyase (EC 4.3.1.16)
S-Adenosyl-L-methionine + Cycloartenol <=> S-Adenosyl-homocysteine + H+ + (24R)-24-Methylcycloarta-25-en-3-beta-ol (rxn04013; conditional)
2-(R)-Hydroxypropyl-CoM <=> CoM + (R)-1,2-Epoxypropane (rxn04014; conditional)
2-(S)-Hydroxypropyl-CoM <=> CoM + (S)-1,2-Epoxypropane (rxn04015; conditional)
S-Adenosyl-L-methionine + trans-Aconitate <=> S-Adenosyl-homocysteine + (E)-2-(Methoxycarbonylmethyl)butenedioate (rxn04017; conditional)
H2O + 2 H+ + Thiocyanate <=> NH3 + Carbonyl sulfide (rxn04031; conditional)
H2O + S-Adenosyl-L-methionine + Cobalt-precorrin 5 <=> S-Adenosyl-homocysteine + H+ + Acetaldehyde + Cobalt-precorrin 6 (rxn04049; conditional)
2 S-Adenosyl-L-methionine + Cobalt-precorrin 6B => CO2 + 2 S-Adenosyl-homocysteine + H+ + Cobalt-precorrin 8 (rxn04051; conditional)
O2 + Inosine => H2O + H+ + 9-Riburonosylhypoxanthine (rxn04054; conditional)
NADP + 2-Dehydro-D-gluconate <=> NADPH + H+ + 2,5-diketo-D-gluconate (rxn04056; conditional)
  requires: 2,5-didehydrogluconate reductase (2-dehydro-D-gluconate-forming) (EC 1.1.1.274) OR 2,5-didehydrogluconate reductase (EC 1.1.1.274)
H2O + O2 + N-Ethylglycine => H2O2 + Glyoxalate + Ethylamine (rxn04094; conditional)
UDP-glucose + Undecaprenyl diphospho N-acetyl-glucosamine <=> UDP + beta-D-Glucosyl-1,4-N-acetyl-D-glucosaminyldiphosphoundecaprenol (rxn04130; conditional)
UDP-glucose + Indoxyl <=> UDP + Indican (rxn04131; conditional)
H2O + 5-Hydroxyisourate => CO2 + H+ + (R)-Allantoin (rxn04132; spontaneous)
H2O + 5-Hydroxyisourate => CO2 + H+ + Allantoin (rxn04133; spontaneous)
NADP + 3beta-Hydroxy-5beta-pregnane-20-one <=> NADPH + H+ + 5beta-Pregnane-3,20-dione (rxn04141; conditional)
Copalyl diphosphate => PPi + H+ + Pimaradiene (rxn04173; conditional)
2 S-Adenosyl-L-methionine + dTDP-3-amino-3,4,6-trideoxy-D-glucose <=> 2 S-Adenosyl-homocysteine + 2 H+ + dTDP-D-desosamine (rxn04289; gapfilling)
O2 + beta-Amyrin => Soyasapogenol B (rxn04362; gapfilling)
Eicosapentaenoic acid <=> (5Z,7E,9E,14Z,17Z)-Eicosapentaenoate (rxn04363; conditional)
H+ + Ethylene + Mirtillin <=> Enin (rxn04405; gapfilling)
Naringenin <=> H2O + Daidzein (rxn04407; gapfilling)
NADPH + H+ + Dehydroferreirin <=> NADP + Ferreirin (rxn04418; conditional)
Chorismate <=> Pyruvate + SALC (rxn04455; gapfilling)
H+ + 2-Decarboxytetrangomycin => CO2 + Tetrangomycin (rxn04484; gapfilling)
100-1 + dTDP-beta-D-olivose <=> dTDP + Urdamycin B (rxn04495; gapfilling)
104-2 + dTDP-beta-D-olivose + dTDP-beta-L-rhodinose <=> 2 dTDP + 124-1 (rxn04497; gapfilling)
Urdamycinone F + dTDP-beta-D-olivose + 2 dTDP-beta-L-rhodinose <=> 3 dTDP + Urdamycin F (rxn04499; gapfilling)
Urdamycin G + dTDP-beta-D-olivose <=> dTDP + Urdamycin A (rxn04503; gapfilling)
2 H+ + Tetracenomycin F2 <=> CO + Tetracenomycin M (rxn04537; gapfilling)
H+ + Tetracenomycin F1 => CO2 + Decarboxytetracenomycin F1 (rxn04539; gapfilling)
H+ + Tetracenomycin D3 => CO2 + Tetracenomycin D1 (rxn04542; gapfilling)
H+ + Tetracenomycin B3 => CO2 + Tetracenomycin B1 (rxn04543; gapfilling)
Premithramycinone + dTDP-beta-D-olivose <=> dTDP + Premithramycin A1 (rxn04548; gapfilling)
S-Adenosyl-L-methionine + dTDP-rhamnose <=> S-Adenosyl-homocysteine + H+ + dTDP-5-dimethyl-L-lyxose (rxn04577; gapfilling)
ATP + 3-Dimethylallyl-4-hydroxybenzoate + 3-Amino-4,7-dihydroxy-8-methylcoumarin => PPi + AMP + H+ + Novobiocic acid (rxn04585; gapfilling)
H+ + 3-Dimethylallyl-4-hydroxybenzoate + 3-Amino-4,7-dihydroxy-8-chlorocoumarin <=> H2O + Chlorobiocic acid (rxn04591; gapfilling)
2 NADPH + O2 + 2 H+ + Apigenin => H2O + 2 NADP + 2-Hydroxy-2,3-dihydrogenistein (rxn04607; conditional)
UDP-glucose + Quercetin <=> UDP + Quercimeritrin (rxn04625; conditional)
Malonyl-CoA + Cosmetin => CoA + Apigenin 7-(6''-malonylglucoside) (rxn04636; conditional)
H2O + 2-Chloro-3-oxoadipate <=> Succinate + H+ + Chloroacetic acid (rxn04670; gapfilling)
CO2 + Tetralin <=> H+ + 5,6,7,8-Tetrahydro-2-naphthoic acid (rxn04710; gapfilling)
Neurosporene <=> alpha-Zeacarotene (rxn04769; conditional)
gamma-Carotene <=> alpha-Carotene (rxn04774; gapfilling)
ATP + Lombricine => ADP + H+ + N-Phospholombricine (rxn04785; conditional)
GDP-4-dehydro-D-rhamnose <=> GDP-4-keto-6-L-deoxygalactose (rxn04865; conditional)
H2O + 2-(S-Glutathionyl)acetyl chloride <=> 2 H+ + Cl- + 2-S-Glutathionyl acetate (rxn04900; gapfilling)
NAD + D-Mannitol <=> NADH + H+ + D-Mannose (rxn04933; conditional)
NADP + 3beta-Hydroxy-5alpha-pregnane-20-one <=> NADPH + H+ + 5alpha-Pregnane-3,20-dione (rxn04936; conditional)
NADP + Lactaldehyde <=> NADPH + H+ + 2-Oxopropanal (rxn04937; conditional)
NAD + 2'-Deoxymugineic acid <=> NADH + H+ + 3''-Deamino-3''-oxonicotianamine (rxn04939; conditional)
NADP + 2'-Deoxymugineic acid <=> NADPH + H+ + 3''-Deamino-3''-oxonicotianamine (rxn04940; conditional)
NAD + L-Iditol <=> NADH + H+ + L-Sorbose (rxn04943; conditional)
NAD + L-Hydroxyproline <=> NADH + H+ + 4-Oxoproline (rxn04944; conditional)
O2 + L-2-Hydroxyphytanate => H2O2 + 2-Oxophytanate (rxn04949; conditional)
O2 + Xylitol => H2O2 + Xylose (rxn04950; conditional)
H2O + NAD + Fluoroacetaldehyde <=> NADH + 2 H+ + HFA (rxn04951; conditional)
NADH + O2 + H+ => NAD + H2O2 (rxn04957; conditional)
NADPH + O2 + H+ => NADP + H2O2 (rxn04958; conditional)
NH3 + Hydroxylamine <=> H2O + Hydrazine (rxn04959; conditional)
NADP + 2 CoA + H+ <=> NADPH + CoA-disulfide (rxn04960; conditional)
O2 + Acetylacetone => Acetate + H+ + 2-Oxopropanal (rxn04964; conditional)
NADPH + O2 + H+ + (E)-Cinnamate => H2O + NADP + 2-Coumarate (rxn04970; gapfilling)
NADPH + O2 + H+ + 2,3,5,6-Tetrachlorophenol => H2O + NADP + Tetrachlorohydroquinone (rxn04972; conditional)
NADPH + O2 + H+ + Liquiritigenin => H2O + NADP + Licodione (rxn04977; conditional)
NADPH + O2 + H+ + Phenylacetone => H2O + NADP + benzylacetate (rxn04980; conditional)
NADPH + O2 + H+ + 5beta-Cholestane-3alpha,7alpha-diol => H2O + NADP + 3alpha,7alpha,12alpha-Trihydroxycoprostane (rxn04983; conditional)
NADPH + O2 + H+ + Taurochenodeoxycholate => H2O + NADP + Taurohyocholate (rxn04984; conditional)
O2 + Isosalipurpol => H2O + Aureusidin (rxn05000; conditional)
O2 + 2 Eriodictyol chalcone => 2 H2O + 2 Aureusidin (rxn05001; conditional)
S-Adenosyl-L-methionine + Isoliquiritigenin <=> S-Adenosyl-homocysteine + H+ + 2'-O-Methylisoliquiritigenin (rxn05009; conditional)
2 alpha,alpha'-Trehalose 6-mycolate <=> TRHL + alpha,alpha'-Trehalose 6,6'-bismycolate (rxn05015; conditional)
Phosphate + 2-alpha-D-Glucosyl-D-glucose <=> D-Glucose + beta-D-Glucose 1-phosphate (rxn05025; conditional)
H2O + Deoxycholoyl-CoA => CoA + 2 H+ + Deoxycholate (rxn05048; conditional)
H2O + 5'-Ribonucleotide => Phosphate + H+ + Ribonucleoside (rxn05050; conditional)
H2O + N8-Acetylspermidine <=> Acetate + Spermidine (rxn05052; conditional)
H2O + N-Acetylphenylethylamine <=> Acetate + Phenethylamine (rxn05053; conditional)
H2O + N-Benzylformamide <=> Formate + Benzylamine (rxn05055; conditional)
H2O + Cyanuric acid => CO2 + Biuret (rxn05057; conditional)
H2O + 2'-Hydroxybiphenyl-2-sulfinate <=> Sulfite + 2-Biphenylol (rxn05060; conditional)
H+ + D-Dopachrome => CO2 + DHI (rxn05062; conditional)
7alpha,12alpha-Dihydroxy-3-oxochol-4-enoate <=> H2O + 12alpha-Hydroxy-3-oxochola-4,6-dienoate (rxn05066; conditional)
alpha-Maltose <=> beta-Maltose (rxn05067; conditional)
NADH + 2 H+ + (S)-usnate <=> NAD + 2-Acetyl-6-(3-acetyl-2,4,6-trihydroxy-5-methylphenyl)-3-hydroxy-6- methyl-2,4-cyclohexadien-1-one (rxn05084; conditional)
3 O2 + 6-(2-Amino-2-carboxyethyl)-7,8-dioxo-7,8-dihydroquinoline-2,4- dicarboxylate => 2 H2O + 2 H2O2 + H+ + Pyrroloquinoline-quinone (rxn05086; gapfilling)
NAD + Tetrahydropteridine <=> NADH + H+ + Dihydropteridine (rxn05087; conditional)
NADP + Tetrahydropteridine <=> NADPH + H+ + Dihydropteridine (rxn05088; conditional)
H2O + O2 + Prenyl-L-cysteine => H2O2 + L-Cysteine + Prenal (rxn05089; conditional)
O2 + D-Tryptophan => N-Formyl-D-kynurenine (rxn05090; conditional)
NADPH + O2 + H+ + Isoflavone => H2O + NADP + 2'-Hydroxyisoflavone (rxn05099; conditional)
S-Adenosyl-L-methionine + 7-Hydroxyisoflavone <=> S-Adenosyl-homocysteine + H+ + 7-Methoxyisoflavone (rxn05102; conditional)
4-Aminobutanal <=> H2O + 1-Pyrroline (rxn05118; conditional)
H2O + 45 UDP-glucose + UDP-N-acetylglucosamine + 45 CDPglycerol + UDP-N-acetyl-D-mannosamine <=> 46 UDP + 45 CMP + 46 H+ + UMP + gtca3-45_BS (rxn05261; gapfilling)
ATP + 2-Inosose => ADP + 2 H+ + Glycerone-phosphate + 3-Oxopropanoate (rxn05743; gapfilling)
2-Methylcitrate <=> Methylisocitrate (rxn05745; gapfilling)
H2O + Dinucleotide <=> 2 Mononucleotide (rxn05763; conditional)
Glycine + Acyl-CoA => CoA + 2 H+ + N-Acylglycine (rxn05835; conditional)
ATP + H+ + RNA => PPi + AMP + RNA(circular) (rxn05841; conditional)
H2O + 3-Chloro-D-alanine <=> NH3 + Pyruvate + H+ + Cl- (rxn05922; conditional)
H2O + 4-Chlorobenzoate <=> H+ + Cl- + 4-Hydroxybenzoate (rxn05961; conditional)
H2O + Dolichyl beta-D-mannosyl phosphate <=> D-Mannose + Dolichyl phosphate (rxn05972; gapfilling)
(2R,3S)-2,3-Dimethylmalate <=> Pyruvate + Propionate (rxn05988; gapfilling)
NAD + Acyl-[acyl-carrier protein] <=> NADH + H+ + trans-2,3-Dehydroacyl-[acyl-carrier protein] (rxn05994; conditional)
NADP + Acyl-[acyl-carrier protein] <=> NADPH + H+ + trans-2,3-Dehydroacyl-[acyl-carrier protein] (rxn05995; conditional)
H2O + 3'-Phosphopolynucleotide => Phosphate + H+ + Polynucleotide (rxn06142; conditional)
H2O + 5'-Phosphopolynucleotide => Phosphate + H+ + Polynucleotide (rxn06143; conditional)
2 NADPH + 2 O2 + 2 H+ + Naringenin => 2 H2O + 2 NADP + Dihydrotricetin (rxn06166; conditional)
H2O + L-2-Amino-4-chloropent-4-enoate <=> NH3 + H+ + Cl- + Oxopent-4-enoate (rxn06188; conditional)
H2O + Protein glutamine <=> NH3 + Protein glutamate (rxn06194; conditional)
ATP + Protein histidine => ADP + H+ + Protein N-pros-phosphohistidine (rxn06197; conditional)
ATP + Protein histidine => ADP + H+ + Protein N-tele-phosphohistidine (rxn06198; conditional)
S-Adenosyl-L-methionine + Protein histidine <=> S-Adenosyl-homocysteine + H+ + Protein Ntau-methyl-L-histidine (rxn06199; conditional)
N-Acyl-D-glucosamine <=> N-Acyl-D-mannosamine (rxn06208; conditional)
UDP-N-acetylglucosamine + 1-Phosphatidyl-myo-inositol <=> UDP + N-Acetyl-D-glucosaminylphosphatidylinositol (rxn06209; conditional)
ATP + 2-Glyceride => ADP + 2-Acyl-sn-glycerol 3-phosphate (rxn06234; conditional)
Phosphate + N-Acylneuraminate 9-phosphate <=> H2O + Phosphoenolpyruvate + N-Acyl-D-mannosamine 6-phosphate (rxn06239; conditional)
UDP-N-acetylglucosamine + beta-D-Galactosyl-1,4-N-acetyl-D-glucosaminyl-R <=> UDP + N-Acetyl-beta-D-glucosaminyl-1,3-beta-D-galactosyl-1,4-N-acetyl-D- glucosaminyl-R (rxn06242; conditional)
UDP-N-acetylglucosamine + beta-D-Galactosyl-1,4-N-acetyl-D-glucosaminyl-R <=> UDP + N-Acetyl-beta-D-glucosaminyl-1,6-beta-D-galactosyl-1,4-N-acetyl-D- glucosaminyl-R (rxn06243; conditional)
NAD + Alditol <=> NADH + H+ + Aldose (rxn06252; conditional)
NADP + Alditol <=> NADPH + H+ + Aldose (rxn06253; conditional)
NADH + O2 + H+ + Alkene => H2O + NAD + Epoxide (rxn06255; conditional)
NAD + D-Aldose <=> NADH + H+ + Gluconolactone (rxn06263; conditional)
Rhodopsin <=> Bathorhodopsin (rxn06276; gapfilling)
H2O + NADP + (-)-Medicarpin <=> NADPH + H+ + Vestitone (rxn06278; conditional)
H2O + H+ + S-Alkyl-L-cysteine <=> NH3 + Pyruvate + Alkyl thiol (rxn06282; conditional)
DNA 4,6-diamino-5-formamidopyrimidine <=> H2O + DNA adenine (rxn06284; conditional)
ATP + Tropomyosin => ADP + O-Phosphotropomyosin (rxn06290; conditional)
H2O + Monoterpenyl diphosphate => PPi + H+ + Monoterpenol (rxn06295; conditional)
S-Adenosyl-L-methionine + Nocardicin E <=> H+ + 5-Methylthioadenosine + Isonocardicin A (rxn06304; conditional)
2 NADPH + 2 O2 + 2 H+ + Aromadendrin => 2 H2O + 2 NADP + Ampelopsin (rxn06317; conditional)
ADP + beta-L-Aldose 1-phosphate => Phosphate + H+ + ADP-aldose (rxn06322; conditional)
UDP-glucose + Polyprenyl phosphate <=> UDP + Polyprenylphosphate-glucose (rxn06338; conditional)
NADP + 11beta-Hydroxysteroid <=> NADPH + H+ + 11-Oxosteroid (rxn06341; conditional)
(R)-3-Hydroxyacyl-CoA <=> H2O + cis-2,3-Dehydroacyl-CoA (rxn06347; conditional)
UDP-xylose + Flavonol 3-O-D-glycoside <=> UDP + Flavonol 3-O-D-xylosylglycoside (rxn06353; conditional)
ATP + beta-Adrenergic receptor => ADP + Phospho-beta-adrenergic receptor (rxn06357; conditional)
S-Adenosyl-L-methionine + Phospholipid olefinic fatty acid <=> S-Adenosyl-homocysteine + H+ + Phospholipid methylene fatty acid (rxn06372; conditional)
S-Adenosyl-L-methionine + Phospholipid olefinic fatty acid <=> S-Adenosyl-homocysteine + H+ + Phospholipid cyclopropane fatty acid (rxn06373; conditional)
UDP-N-acetylglucosamine + N-Acetyl-D-galactosaminyl-R <=> UDP + N-Acetyl-beta-D-glucosaminyl-1,3-N-acetyl-D-galactosaminyl-R (rxn06396; conditional)
ATP + NH3 + Diphthine => ADP + Phosphate + H+ + Diphthamide (rxn06425; conditional)
UDP-glucose + Glycogenin <=> UDP + alpha-D-Glucosylglycogenin (rxn06453; conditional)
PPi + Nebularine <=> Phosphate + Purine mononucleotide (rxn06458; conditional)
H2O + 1,4-Lactone <=> H+ + 4-Hydroxyacid (rxn06461; conditional)
S-Adenosyl-L-methionine + Desmosterol <=> S-Adenosyl-homocysteine + H+ + 24-Methylenecholesterol (rxn06465; gapfilling)
H+ + Protoaphin aglucone <=> H2O + Xanthoaphin (rxn06468; conditional)
S-Adenosyl-L-methionine + m7G(5')pppAm <=> S-Adenosyl-homocysteine + H+ + m7G(5')pppm6Am (mRNA containing an N6,2'-O-dimethyladenosine cap) (rxn06484; conditional)
UDP-glucose + Anthocyanidin <=> UDP + Anthocyanidin-3-O-D-glucoside (rxn06487; conditional)
H2O + Deoxylimonate <=> H+ + Deoxylimononic acid D-ring-lactone (rxn06488; conditional)